Curated chemical-gene interactions, Comparative Toxicogenomics Database
Organism: Mus musculus

Interactions in context:
- the compound inhibits the reaction [[Benzene results in increased activity of CYP2E1 protein] which results in increased metabolism of 2-dichlorobenzene] (PMID 9817075)
- Dizocilpine Maleate inhibits the reaction [[Kainic Acid co-treated with the compound] results in increased expression of FOS protein] (PMID 16686654)
- [Kainic Acid co-treated with the compound] results in increased expression of FOS protein (PMID 16686654)
- Dizocilpine Maleate inhibits the reaction [[Kainic Acid co-treated with the compound] results in increased expression of HSPA1A protein] (PMID 16686654)
- GYKI 52466 inhibits the reaction [[Kainic Acid co-treated with the compound] results in increased expression of HSPA1A protein] (PMID 16686654)
- [Kainic Acid co-treated with the compound] results in increased expression of HSPA1A protein (PMID 16686654)

Compound: dihydroxyethyldithiocarbamate (MeSH C039353)
